Phenylisopropyladenosine
Cavia, Comparative Toxicogenomics Database, MeSH D010660

Effects on cell and tissue processes:
- Phenylisopropyladenosine inhibits the reaction [1-Methyl-3-isobutylxanthine results in increased lipid catabolic process], in Adipocytes (PMID 7910434)
